A human disease entry

Genes
* EN1 (engrailed homeobox 1)

Name of this disease: ENDOVE syndrome
KEGG disease H02786
Category: Congenital malformation

ENDOVE syndrome is a complex limb malformation featuring mesomelic shortening, syndactyly and ventral nails. Homozygous non-coding deletions located upstream of the engrailed-1 gene (EN1) have been identified in patients. EN1 is a gene critical for dorsal-ventral patterning in the limb. It has also been reported that loss-of-function mutations in EN1 result in a recessively inherited combined limb-brain malformation. The patients are with a limb phenotype, and in addition, a severe neurological condition characterized by spasticity, seizures, and complete aplasia of the cerebellum.

Subgroups
* ENDOVE syndrome, limb-only type (ENDOVESL)
* ENDOVE syndrome, limb-brain type (ENDOVESLB)

Classification
* Human diseases in ICD-11 classification > 20 Developmental anomalies > Multiple developmental anomalies or syndromes > LD24  Syndromes with skeletal anomalies as a major feature

Cross-references
* ICD-11: LD24.9
* OMIM: 619217 619218

References
* Allou L et al. Non-coding deletions identify Maenli lncRNA as a limb-specific En1 regulator. Nature 592:93-98 (2021) doi:10.1038/s41586-021-03208-9
